Text mining of the figure suggests these Homo sapiens genes: JAK2, STAT3, POMC, AGRP, PTPN1, PTPN2
Text mining of the figure suggests these Mus musculus genes: Jak2, Stat3, Pomc, Agrp, Ptpn1, Ptpn2, Socs3

Caption: Leptin pathway. Leptin binds to the ObR receptor and JAk-2 transphosphorylation occurs, translocating the phosphate groups, giving rise to the anchoring and phosphorylation of STAT3. These STA3 travel to the nucleus, where the transcription of target genes, such as POMC (decreases hyperphagia) and AgRP (increases food intake), takes place. This pathway can be inactivated by the interaction of tyrosine-protein phosphatase 3 (PTP3) and suppressor of cytokine signaling 3 (SOCS3), causing resistance to leptin, resulting in hyperleptinemia, which leads to cardiovascular problems, such as hypertension, as well as causing a decrease in insulin secretion in β cells. Created with BioRender.com.
Paper: Role of Bioactive Compounds in Obesity: Metabolic Mechanism Focused on Inflammation. Esther Ramírez-Moreno, et al. Foods. 2022 May;11(9):1232. PMC9101148, F2
Pathway figure: Bioactive Compounds in Obesity: Metabolic Mechanism Focused on Inflammation
